Complex: LDHA-LDHB complex
Species: Sus scrofa
Database: CORUM
Synonyms: L-lactate dehydrogenase complex
Functions: L-lactate dehydrogenase activity; carboxylic acid metabolic process
Cell line: Brain
Purification: molecular sieving
Reference: PMID 27671200

Subunits (2):
- LDHA (lactate dehydrogenase A): L-lactate dehydrogenase A chain
- LDHB (lactate dehydrogenase B): L-lactate dehydrogenase B chain
